Ankrah2021 - Genome scale metabolic model of Drosophila gut microbe Acetobacter fabarum (BioModels MODEL2002040002): Unassigned
Organism: Acetobacter fabarum
14 reactions and 24 genes.

1. PRODTHLOX, EC 1.8.1.8
   NADP+ + Protein dithiol <=> H+ + NADPH + Protein disulfide  (cytoplasm)
   Genes: HK20_05180

2. METALA1c, EC 3.4.11.18, 3.4.11.1, 3.4.11.23
   H2O + L-methionyl-L-alanine <=> L-Alanine + L-Methionine  (cytoplasm)
   Genes: HK20_03395 or HK20_10080 or HK20_05385

3. Alcohol dehydrogenase Bile acid biosynthesis EC:1.1.1.1 (r0739)
   NAD+ + 3alpha,7alpha,26-Trihydroxy-5beta-cholestane <=> H+ + NADH + 3alpha,7alpha-Dihydroxy-5beta-cholestan-26-al  (cytoplasm)
   Genes: HK20_03165 or HK20_04920 or HK20_07230 or HK20_10545

4. ACTNDH, EC 2.3.1.190, 1.2.4.-
   R Acetoin + CoA + NAD+ <=> Acetaldehyde + Acetyl-CoA + H+ + NADH  (cytoplasm)
   Genes: HK20_01720 and HK20_01725 and HK20_01730

5. Pyruvate decarboxylase (PYRDC), EC 4.1.1.1
   H+ + Pyruvate <=> Acetaldehyde + CO2  (cytoplasm)
   Genes: HK20_03075

6. HCO3 equilibration reaction (HCO3E), EC 4.2.1.1
   CO2 + H2O <=> H+ + Bicarbonate  (cytoplasm)
   Genes: HK20_09710

7. FRDOr, EC 1.18.1.2
   Reduced ferredoxin + H+ + NADP+ <=> Oxidized ferredoxin + NADPH  (cytoplasm)
   Genes: HK20_05510

8. Superoxide dismutase (SPODM), EC 1.15.1.1
   2 H+ + 2 Superoxide anion => Hydrogen peroxide + O2  (cytoplasm)
   Genes: HK20_11755 or HK20_08305 or HK20_06530

9. Glutaredoxin reductase (GRXR), EC 1.8.4.2
   glutaredoxin (oxidized) + 2 Reduced glutathione => glutaredoxin (reduced) + Oxidized glutathione  (cytoplasm)
   Genes: HK20_01050 or HK20_01475

10. CHOLINE-SULFATASE-RXN (CHOLSH), EC 3.1.6.6
   Choline sulfate + H2O => Choline + H+ + Sulfate  (cytoplasm)
   Genes: HK20_00245

11. ATP maintenance requirement (ATPM), EC 3.6.1.15, 3.6.1.3, 3.6.1.5
   ATP + H2O => ADP + H+ + Phosphate  (cytoplasm)

12. PAAMOR, EC 1.8.4.10
   Adenosine 5'-phosphosulfate + Reduced thioredoxin => AMP + 2 H+ + Sulfite + Oxidized thioredoxin  (cytoplasm)
   Genes: HK20_01285

13. TRDOXOX, EC 1.8.4.12
   H2O + Peptide-L-methionine + Oxidized thioredoxin <=> Peptide-L-methionine (R)-S-oxide + Reduced thioredoxin  (cytoplasm)
   Genes: HK20_04665

14. Hydrogen peroxide reductase (thioredoxin) (THIORDXi), EC 1.11.1.16
   Hydrogen peroxide + Reduced thioredoxin => 2 H2O + Oxidized thioredoxin  (cytoplasm)
   Genes: HK20_10795 and HK20_08065
   Note: trxAC;bcp;btuE

Genes: HK20_01285, HK20_05180, HK20_03395, HK20_10080, HK20_05385, HK20_03165, HK20_04920, HK20_07230, HK20_10545, HK20_01720, HK20_01725, HK20_01730, HK20_09710, HK20_03075, HK20_05510, HK20_11755, HK20_08305, HK20_06530, HK20_10795, HK20_08065, HK20_01050, HK20_01475, HK20_04665, HK20_00245